Candidate Homo sapiens genes, from OCR of the figure and alias matching: PC, BAX, MT-CO2, UNK

Caption: Schematic illustration of the potential mechanism by which intracellular PC capsules exert anti‐inflammatory effects by inhibiting apoptosis. Capsules could regulate the MAPK‐p38 signaling pathway in the Osteoarthritis of mice
Paper: Ultra‐Long‐Term Anti‐Inflammatory Polyphenol Capsule to Remodel the Microenvironment for Accelerating Osteoarthritis Healing by Single Dosage. Shaoyin Wei, et al. Adv Sci (Weinh). 2024 Dec;11(48). PMC11672291, F7
Pathway figure: The potential mechanism by which intracellular PC capsules exert anti‐inflammatory effects by inhibiting apoptosis
